# DLGAP1 (DLG associated protein 1)

Organism: Homo sapiens
Source: PhosphoSitePlus regulatory sites

Modified sites with a known effect (6):
- S44 phosphorylation: CRRMRSGsYIKAMGD | function: protein degradation; molecular association, regulation; ubiquitination | process: neural plasticity | protein binding: PSD-95 (disrupted) | PMID 23143515
- S191 phosphorylation: CFRMRSHsYVRAIEK | function: molecular association, regulation | protein binding: PSD-95 (disrupted) | PMID 23143515
- S349 phosphorylation: FKKNRCLsIGIQVDD | domain GKAP | function: molecular association, regulation; intracellular localization | process: neural plasticity | protein binding: DLC1 (disrupted) | PMID 23143515
- S375 phosphorylation: KVAARREsYLKATQP | function: molecular association, regulation | protein binding: PSD-95 (induced) | note: Fluorescence Polarization | PMID 22117215
- S393 phosphorylation: RRFTRSNsVTTAVQA | domain GKAP | function: molecular association, regulation; intracellular localization | process: neural plasticity | protein binding: DLC1 (disrupted) | PMID 23143515
- S406 phosphorylation: KLQIRSHsYLRAVSE | function: molecular association, regulation | protein binding: PSD-95 (induced) | note: Fluorescence Polarization | PMID 22117215

Protein type: Cytoskeletal
UniProt: O14490
